ISC1 (SGD:S000000821)
Organism: Saccharomyces cerevisiae S288C
Type: Gene Ontology causal activity model

Annotated activities:
- ISC1 has inositol phosphosphingolipid phospholipase activity [PMID 11006294]
- ISC1 acts in sphingolipid catabolic process [PMID 11006294]
- ISC1 acts in ceramide biosynthetic process (part of cellular response to hydroxyurea) [PMID 23620586]
- ISC1 acts in ceramide biosynthetic process [PMID 17880915]
- ISC1 acts in regulation of mitotic cell cycle spindle assembly checkpoint [PMID 32205408]
Other statements:
- ISC1 (located in cell periphery) [PMID 26928762]
- ISC1 (located in endoplasmic reticulum) [PMID 26928762]
- ISC1 (located in mitochondrial outer membrane) [PMID 17880915]
- ISC1 (located in mitochondrion) [PMID 14699160]